Kinetic measurements of one enzymatic reaction
Bifidobacterium longum: 1,3-beta-galactosyl-N-acetylhexosamine phosphorylase (EC 2.4.1.211), lnpA (E8MF13). Source: Identification of galacto-N- biose phosphorylase from Clostridium perfringens ATCC13124 (PMID 18183385).
  - forward direction; rate law Sequential Bi Bi; 30 °C; kcat 28 ± 0.94 s^-1, concentration(Lacto-N-biose) 0 to 0.01 M, Ki(Lacto-N-biose) 0.021 ± 0.0087 M, concentration(Phosphate) 0 to 0.01 M, Km(Phosphate) 0.00043 ± 0.00015 M, Km(Lacto-N-biose) 0.0021 ± 0.00025 M, kcat/Km(Lacto-N-biose) 1.33e+04 M^-1 s^-1
Clostridium perfringens: 1,3-beta-galactosyl-N-acetylhexosamine phosphorylase (EC 2.4.1.211), A0A0H2YRA5. Source: Identification of galacto-N- biose phosphorylase from Clostridium perfringens ATCC13124 (PMID 18183385).
  - forward direction; rate law Sequential Bi Bi; recombinant; 37 °C; Ki(Lacto-N-biose) 0.097 ± 0.084 M, concentration(Lacto-N-biose) 0 to 0.01 M, kcat/Km(Lacto-N-biose) 71 M^-1 s^-1, kcat 1.5 ± 0.17 s^-1, Km(Phosphate) 0.00066 ± 0.00059 M, Km(Lacto-N-biose) 0.021 ± 0.0032 M, concentration(Phosphate) 0 to 0.01 M

Reaction: Phosphate + Lacto-N-biose <-> N-Acetyl-D-glucosamine + alpha-D-Galactose 1-phosphate (SABIO-RK)